A compound

Properties:
  Formula: C12H16O7
  Exact mass: 272.0896
  Mol weight: 272.25

Reactions:
  Protein N(pi)-phospho-L-histidine + this compound <=> Protein histidine + Arbutin 6-phosphate (R05132, EC 2.7.1.-)
  UDP-glucose + Hydroquinone <=> UDP + this compound (R05769, EC 2.4.1.218)

Pathways:
  Glycolysis / Gluconeogenesis (map00010)
  Phosphotransferase system (PTS) (map02060)

Classification:
  Glycosides > O-glycosides > Phenolic glycosides
  Dietary phytochemicals [br08012.html] > Other phytochemicals

This compound is Arbutin.
KEGG compound C06186
Also called: Ursin; Uvasol; Hydroquinone-O-beta-D-glucopyranoside

Cross-references:
  CAS: 497-76-7
  PubChem: 8437
  ChEBI: 18305
  KNApSAcK: C00002638
  PDB-CCD: 7OQ[PDBj]
  J-GLOBAL: J6.104B
